MNXR201648: reaction in the MetaNetX namespace

Reaction: 2 Na(+) [side 1] + taurochenodeoxycholate [side 1] = 2 Na(+) [side 2] + taurochenodeoxycholate [side 2]
Mass and charge balanced. Transport between compartments.

The same reaction in each source database:
- Rhea 71923: taurochenodeoxycholate(out) + 2 Na(+)(out) = taurochenodeoxycholate(in) + 2 Na(+)(in)
- VMH r1497: 2 Sodium [extracellular] + taurochenodeoxycholate [extracellular] => 2 Sodium [cytosol] + taurochenodeoxycholate [cytosol]
